# LOB domain-containing protein 29
KEGG ortholog K13945
Symbol: LBD29

Functional classification
KEGG Orthology (KO) > Brite Hierarchies > Protein families: genetic information processing > Transcription factors
Transcription factors > Eukaryotic type > Other transcription factors > LOB

Genes in model organisms
Arabidopsis thaliana (thale cress): LBD29
Oryza sativa japonica (Japanese rice): 9271993

References
Okushima Y et al. ARF7 and ARF19 regulate lateral root formation via direct activation of LBD/ASL genes in Arabidopsis. Plant Cell 19:118-30 (2007) doi:10.1105/tpc.106.047761
Okushima Y et al. Functional genomic analysis of the AUXIN RESPONSE FACTOR gene family members in Arabidopsis thaliana: unique and overlapping functions of ARF7 and ARF19. Plant Cell 17:444-63 (2005) doi:10.1105/tpc.104.028316
